C1x-C2x:*-*:C1y+C2y-C1y+C2y; C1y-C2x:O2b-*:C1y+C2x-C1y+C2x
KEGG reaction class RC00586 (atom-type changes at the reaction centre, the different atoms and the matched atoms)

## Substrate-product pairs
* Chorismate / 5-O-(1-Carboxyvinyl)-3-phosphoshikimate

## Reactions
* 5-O-(1-Carboxyvinyl)-3-phosphoshikimate <=> Chorismate + Orthophosphate (R01714)

## Pathways
* Phenylalanine, tyrosine and tryptophan biosynthesis (rn00400)
* Metabolic pathways (rn01100)
* Biosynthesis of secondary metabolites (rn01110)
* Biosynthesis of amino acids (rn01230)

## Orthologs
* chorismate synthase [EC:4.2.3.5] (K01736)
